calcipotriene
organism not stated, Comparative Toxicogenomics Database, MeSH C055085

Calcipotriene results in increased expression of mRNA:
- VDR (PMID 30419252)

Effects on cell and tissue processes:
- calcipotriene results in increased cell differentiation (PMID 12196891)
- calcipotriene results in decreased cell population proliferation, in Epidermis, Cells (PMID 12196891)
